# Li+
Type: inorganic, approved drug

Targets:
- glycogen synthase kinase 3 beta [GSK3B] (inhibitor, inhibition; pIC50 2.6; human; Competive with Mg2+; PMID 11162580)
- IMPase 1 [IMPA1] (inhibitor, inhibition; pKi 3.5; human; PMID 1377913)